EPO (erythropoietin)
Signalling relations curated in SPIKE. Organism: Homo sapiens.

- Member of: Growth factors/hotmones (family); EPO-EPOR (complex)
- Upstream: EPAS1/ARNT regulates (effect not stated) EPO by transcription regulation [Tian 1997, PMID 9000051]
- Upstream: HIF1A/ARNT regulates (effect not stated) EPO by transcription regulation [Wang 1993, PMID 8408001]
- Upstream: HIF-1 activates (+) EPO by transcription regulation [Hirota 2002, PMID 14517667] [Elser 2008, PMID 18314489]
- Upstream: RARA regulates (effect not stated) EPO by transcription regulation [Balmer 2005, PMID 16081280]
- Downstream: EPO activates (+) EPOR by physical interaction [Mao 2008, PMID 18586265]
- Downstream: EPO activates (+) DAPK2 by indirect [Fang 2008, PMID 18535204]
- Interacts with: DOK2 (Y2H) [PMID 17145710]; NCK1 [PMID 17474147]; EPOR (Y2H) [PMID 17145710]; PIK3R1 [PMID 17474147]; PLCG1 [PMID 17474147]